Possible Homo sapiens genes, matched automatically to the figure's text: TLR4, MYD88, IRAK1, IRAK4, TRAF6, CD28, MT-CO1, TLR2, GSK3B, MTOR, IL4, CSF2, KEAP1, NQO1
Possible Mus musculus genes, matched automatically to the figure's text: ras, Myd88, Irak1, Irak4, Traf6, Cd28, Tlr2, Gsk3b, Mtor, Il4, Csf2, Keap1, 106821731, Nqo1

Caption: Inflammation pathogenesis network. The five bioactive compounds detailed in this review show a range of immunomodulatory activities. Various research articles have reported the multifaceted effects of bioactive compounds on significant pathways such as NF-κB, MAPK, PI3K/AKT, JAK-STAT, and the Nrf2 pathway. These bioactive compounds are shown as coloured circles and are indicated alongside their respective molecular targets (Blue: Apigenin, Yellow: Quercetin, Orange: Oleanolic acid, Green: Betulinic acid, Grey: β-Sitosterol). The bold red arrows indicate the downregulation of respective pathways, and bold green arrows indicate the upregulation of the antioxidant pathway. The entities of bold square boxes represent different signaling molecules/complexes. The entities of dotted square boxes represent different receptors for signaling pathways. The entities of circle boxes represent the inducers/activators of the particular pathways (top) and immune responses (bottom left). → represents direct activation, ---> represents indirect activation, and ⊣ represents inhibition.
Paper: Immunomodulatory Effects of a Concoction of Natural Bioactive Compounds—Mechanistic Insights. Vani Gangwar, et al. Biomedicines. 2021 Nov;9(11):1522. PMC8615223, F1
Pathway figure: Immunomodulatory Effects of a Concoction of Natural Bioactive Compounds—Mechanistic Insights
